Pathway figure: Proposed hypothesis for the role of the Myc-Aurora-A pathway in response to topoisomerase I inhibition
Paper: Regulation of the Aurora-A gene following topoisomerase I inhibition: implication of the Myc transcription Factor. Sandy Courapied, et al. Mol Cancer. 2010;9:205-205. PMC2924310, F8

Caption: Proposed hypothesis for the role of the Myc-Aurora-A pathway in response to topoisomerase I inhibition. In normal conditions, the Aurora-A gene is activated and Myc binds to its promoter in association with Max. Upon treatment, sn38 binds to the topoisomerase I and induces the formation of cleavage complexes. This induces a dowregulation of Myc and an increase in the expression of Mad. Myc/Max binding is inhibited and Mad and/or Miz-1 binds to the Aurora-A promoter. Although this remains to be shown, we speculate that these proteins associates with transcriptional inhibitors such as Gfi-1 or Dnmt3a to induce SAHF foci and Aurora-A downregulation. In colorectal tumors overexpressing Myc, the Myc/Max complex remains associated with the Aurora-A promoter due to a high level of expression and to a downregulation of Mad and Miz-1 expression. As a consequence, Aurora is overexpressed, this protein is not inhibited by topoisomerase I inhibitors and this induces drug resistance.
